Enzyme: Transferred to 1.5.98.2
EC 1.5.99.11
Class: Oxidoreductases > Acting on the CH-NH group of donors > With unknown physiological acceptors

## Comment
* Transferred entry: methylenetetrahydromethanopterin dehydrogenase. As the acceptor is known the enzyme has been transferred to EC 1.5.98.2, 5,10-methylenetetrahydromethanopterin reductase

## History
* EC 1.5.99.11 created 2000, modified 2004, deleted 2014
